EC 2.4.1.32: glucomannan 4-beta-mannosyltransferase (BRENDA)
Synonyms: AkCSLA3, GDP-man-beta-mannan mannosyltransferase, glucomannan synthase, glucomannan-synthase, mannosyltransferase, glucomannan 4-beta-

Protein in Pisum sativum: var. Alaska [Piro 1993]
Substrates and products in Pisum sativum: GDP-D-mannose + (glucomannan)n -> GDP + (glucomannan)n+1 (glucomannan is soluble in 10% trichloroacetic acid and in water; product: mannose attached by beta-1,4-linkages) [Piro 1993]; GDP-D-mannose + (glucomannan)n -> GDP + (glucomannan)n+1 (glucomannan is soluble in 10% trichloroacetic acid and in water; product: product analysis) [Piro 1993]; GDP-D-mannose + (glucomannan)n -> GDP + (glucomannan)n+1 (alkali insoluble glucomannan; product: mannose attached by beta-1,4-linkages) [Piro 1993]; GDP-D-mannose + (glucomannan)n -> GDP + (glucomannan)n+1 (alkali insoluble glucomannan; product: product analysis) [Piro 1993]
Activators (+) in Pisum sativum: not affected by spermine, spermidine, cellobiose, tunicamycin, bacitracin, EDTA and EGTA [Piro 1993]
Inhibitors (-) in Pisum sativum: ATP (slight) [Piro 1993]; Ca2+ (above 5 mM) [Piro 1993]; CHAPS (0.25-1%) [Piro 1993]; CHAPSO (0.25-1%) [Piro 1993]; Co2+ (above 5 mM) [Piro 1993]; CTP (slight) [Piro 1993]; cyclohexandione (slight inactivation) [Piro 1993]; Digitonin (slightly inhibitory at 1%) [Piro 1993]; formaldehyde (46% inactivation at 10 mM in presence of NaCNBH3) [Piro 1993]; GDP [Piro 1993]; GDP-D-glucose (competitive) [Piro 1993]; GDP-L-fucose (40% inhibition at 1 mM) [Piro 1993]; glycerol (slightly above 5%) [Piro 1993]; GMP [Piro 1993]; GTP [Piro 1993]; Mg2+ (slightly inhibitory at 1-15 mM) [Piro 1993]; Mn2+ (strong inhibition at 5 mM) [Piro 1993]; not affected by N-acetylimidazol, acetyl-CoA, spermine, spermidine, cellobiose, tunicamycin, bacitracin, EDTA and EGTA [Piro 1993]; N-ethylmaleimide (concentration-dependent inactivation) [Piro 1993]; Phenylglyoxal (concentration and time-dependent) [Piro 1993]; Phospholipase A2 (fast inactivation, irreversible) [Piro 1993]; Phospholipase C (slow inactivation, irreversible) [Piro 1993]; Triton X-100 (0.25-1%) [Piro 1993]; UDP (slight) [Piro 1993]; UTP (slight) [Piro 1993]
Ki in Pisum sativum: 0.001 mM for GDP-D-glucose (digitonin-solubilized enzyme) [Piro 1993]; 0.006 mM for GDP-D-glucose [Piro 1993]
KM in Pisum sativum: 0.06 mM for GDP-D-mannose [Piro 1993]; 0.182 mM for GDP-D-mannose (digitonin-solubilized enzyme) [Piro 1993]
Specific activity in Pisum sativum: kinetics [Piro 1993]; 0.0017 µmol/min/mg (membrane-bound and digitonin-solubilized enzyme) [Piro 1993]
Localisation in Pisum sativum: membrane [Piro 1993]
Source tissue in Pisum sativum: seedling (stem segment of third internode of etiolated seedling) [Piro 1993]
Temperature optimum in Pisum sativum: 30 °C [Piro 1993]
Temperature range in Pisum sativum: 30% remaining activity at 2°C [Piro 1993]; cold-stress does not alter enzyme activity [Piro 1993]

Protein in Vigna radiata var. radiata: studied in [Elbein 1969]
Substrates and products in Vigna radiata var. radiata: GDP-D-mannose + (glucomannan)n -> GDP + (glucomannan)n+1 (alkali insoluble glucomannan; product: mannose attached by beta-1,4-linkages) [Elbein 1969]; GDP-D-mannose + (glucomannan)n -> GDP + (glucomannan)n+1 (specific for GDP-D-mannose as mannosyl donor; product: mannose attached by beta-1,4-linkages) [Elbein 1969]
Metals and ions in Vigna radiata var. radiata: Mg2+ (required, optimum concentration: 10 mM) [Elbein 1969]
Inhibitors (-) in Vigna radiata var. radiata: GDP-D-glucose (competitive) [Elbein 1969]; phosphate buffer (slight) [Elbein 1969]
KM in Vigna radiata var. radiata: 0.1 mM for GDP-D-mannose [Elbein 1969]
Localisation in Vigna radiata var. radiata: particle-bound [Elbein 1969]
Source tissue in Vigna radiata var. radiata: seedling [Elbein 1969]
pH optimum in Vigna radiata var. radiata: 7.5 (Tris buffer) [Elbein 1969]
pH range in Vigna radiata var. radiata: 6.5-9 (pH 6.5: 55% of activity maximum, pH 9.0: 10% of activity maximum) [Elbein 1969]
Temperature optimum in Vigna radiata var. radiata: 37 °C (assay at) [Elbein 1969]

Protein in Pinus sylvestris: studied in [Dalessandro 1986]
Natural substrates and products in Pinus sylvestris: GDP-D-mannose + (glucomannan)n -> GDP + (glucomannan)n+1 [Dalessandro 1986]
Substrates and products in Pinus sylvestris: GDP-D-mannose + (glucomannan)n -> GDP + (glucomannan)n+1 (alkali insoluble glucomannan; product: mannose attached by beta-1,4-linkages) [Dalessandro 1986]; GDP-D-mannose + (glucomannan)n -> GDP + (glucomannan)n+1 (alkali insoluble glucomannan; product: product analysis) [Dalessandro 1986]
Inhibitors (-) in Pinus sylvestris: GDP-D-glucose [Dalessandro 1986]; glycerol (10%, slight) [Dalessandro 1986]; not affected by addition of Triton X-100 0.25-1% [Dalessandro 1986]
KM in Pinus sylvestris: 0.085 mM for GDP-D-mannose [Dalessandro 1986]
Specific activity in Pinus sylvestris: activity in tree samples from different years and in different differentiation stages [Dalessandro 1986]
Localisation in Pinus sylvestris: membrane [Dalessandro 1986]
Source tissue in Pinus sylvestris: cambium [Dalessandro 1986]; xylem (differentiated and differentiating cells) [Dalessandro 1986]

Protein in Acer pseudoplatanus: studied in [Smith 1976]
Natural substrates and products in Acer pseudoplatanus: GDP-D-mannose + (glucomannan)n -> GDP + (glucomannan)n+1 (product: product can be a polymannoside, a mannolipid or a oligosaccharide lipid) [Smith 1976]
Substrates and products in Acer pseudoplatanus: GDP-D-mannose + (glucomannan)n -> GDP + (glucomannan)n+1 (alkali insoluble glucomannan; product: homopolymer of beta-1,4-linked mannose with a few branches) [Smith 1976]
Inhibitors (-) in Acer pseudoplatanus: GDP-D-glucose (competitive) [Smith 1976]
Localisation in Acer pseudoplatanus: membrane [Smith 1976]
Source tissue in Acer pseudoplatanus: cell suspension culture [Smith 1976]

Protein in Amorphophallus konjac: CSLA03 (E9NYT6) [Gille 2011]
Substrates and products in Amorphophallus konjac: two different types of glucomannan synthase assays, differing in the [14C]-labeled nucleotide sugar donor, are conducted: Glc-ManS (GDP-[14C]-glucose), and GlcMan-S (GDP-[14C]-mannose) [Gille 2011]
Metals and ions in Amorphophallus konjac: Mn2+ [Gille 2011]
Function in Amorphophallus konjac: physiological function (evidence is provided that AkCSLA3 is the glucomannan synthase responsible for the synthesis of storage glucomannan in corms of Amorphophallus konjac using the substrates GDP-D-mannose and GDP-D-glucose) [Gille 2011]
Names used in Amorphophallus konjac: AkCSLA3 [Gille 2011]; glucomannan synthase [Gille 2011]

Protein in Aloe vera: studied in [Salinas 2019]
Expression in Aloe vera: up-regulated (expression of GMMT increases significantly in Aloe vera plants subjected to water stress and correlates with an increase of endogenous abscisic acid levels. Application of abscisic acid also induces expression) [Salinas 2019]
Names used in Aloe vera: GMMT (cellulose synthase-like A type-9 subfamily) [Salinas 2019]

Protein in Aloe vera Burm. F: studied in [Salinas 2019]

References:
[Elbein 1969] Elbein, A.D. Biosynthesis of a cell wall glucomannan in mung bean seedlings (1969), J. Biol. Chem., 244, 1608-1616.
[Smith 1976] Smith, M.M.; Axelos, M.; Peaud-Lenoel, C. Biosynthesis of mannan and mannolipids from GDP-Man by membrane fractions of sycamore cell cultures (1976), Biochimie, 58, 1195-1211.
[Dalessandro 1986] Dalessandro, G.; Piro, G.; Northcote, D.H. Glucomannan-synthase activity in differentiating cells of Pinus sylvestris L. (1986), Planta, 169, 564-574.
[Piro 1993] Piro, G.; Zuppa, A.; Dalessandro, G.; Northcote, D.H. Glucomannan synthesis in pea epicotyls: the mannose and glucose transferases (1993), Planta, 190, 206-220.
[Gille 2011] Gille, S.; Cheng, K.; Skinner, M.E.; Liepman, A.H.; Wilkerson, C.G.; Pauly, M. Deep sequencing of voodoo lily (Amorphophallus konjac): an approach to identify relevant genes involved in the synthesis of the hemicellulose glucomannan (2011), Planta, 234, 515-526.
[Salinas 2019] Salinas, P.; Salinas, C.; Contreras, R.A.; Zuniga, G.E.; Dupree, P.; Cardemil, L. Water deficit and abscisic acid treatments increase the expression of a glucomannan mannosyltransferase gene (GMMT) in Aloe vera Burm. F (2019), Phytochemistry, 159, 90-101 .